MNXR195230: cutinase

Reaction: 16-Methylsulfonyloxyhexadecanoic acid (MNXM1133087) + H(+) (MNXM1) + 4-nitrophenol (MNXM526) = p-Nitrophenyl (16-methyl sulfone ester) hexadecanoate (MNXM1133088) + H2O (WATER)
Mass and charge balanced.
Compounds:
- 16-Methylsulfonyloxyhexadecanoic acid (MNXM1133087; sabiorkM:32271), C17H34O5S, charge 0, SMILES CS(=O)(=O)OCCCCCCCCCCCCCCCC(=O)O
- H(+) (MNXM1; mnx:PROTON), H, charge 1, SMILES [H+]
- 4-nitrophenol (MNXM526; chebi:57917), C6H4NO3, charge -1, SMILES O=[N+]([O-])C1=CC=C([O-])C=C1
- p-Nitrophenyl (16-methyl sulfone ester) hexadecanoate (MNXM1133088; sabiorkM:32272), C23H37NO7S, charge 0, SMILES CS(=O)(=O)OCCCCCCCCCCCCCCCC(=O)OC1=CC=C([N+](=O)[O-])C=C1
- H2O (WATER; mnx:WATER), H2O, charge 0, SMILES [H]O[H]
EC numbers: 3.1.1.74 (cutinase)

The same reaction in each source database:
- SABIO-RK 15854: H2O + p-Nitrophenyl (16-methyl sulfone ester) hexadecanoate = p-Nitrophenol + 16-Methylsulfonyloxyhexadecanoic acid
